Candidate Homo sapiens genes, from OCR of the figure and alias matching: MADD, DMD, PSD, PSS, PEMT

Caption: Fatty acid β-oxidation, TG synthesis, and phospholipid biosynthesis pathways. In the de novo biosynthesis of phospholipids and TG, esterified fatty acid is condensed with sn-glycerol-3-phosphate to form 1-acyl-sn-glycerol-3-phosphate catalyzed by glycerol-3-phosphate acyltransferase, followed by formation of phosphatic acid (PA) catalyzed by 1-acylglycerolphosphate acyltransferase. Duchenne muscular dystrophy (DMD) patients have reduced channeling of fatty acids toward β-oxidation, leading to reduced phospholipid ratio (). Increased TG accumulation is observed in familial partial lipodystrophy (FPLD) patients. DMD, FPLD, and rostrocaudal muscular dystrophy (rmd) are described in the section Lipid Abnormalities in Inherited Skeletal Muscle Diseases. Description of the skeletal and cardiac manifestations of multiple acyl-CoA dehydrogenase deficiency (MADD), very long chain acyl-CoA dehydrogenase (VLCAD), medium chain acyl-CoA (MCAD), and short-chain acyl-CoA dehydrogenase (SCAD) are described in the section Inherited Cardiac Muscle Diseases. Neutral lipid storage disease (NLSD) is described in the section Lipid Storage Disorders. A red “X” indicates a defect in the gene and the associated abnormality caused by the defect; a red arrow indicates the biosynthetic pathway affected by the abnormality. AGPAT, 1-acyl-sn-glycerol-3-phosphate acyltransferase; ChK, choline kinase; CPT, choline phosphotransferase; CT, cholinephosphate cytidylyltransferase; EPT, ethanolaminephosphate cytidylyltransferase; DGAT, 1,2-diacylglycerol-acyltransferase; G-3-P, glycerol-3-phosphate; GPAT, glycerol-3-phosphate acyltransferase; Lipin-1, phophatidate phosphohydrolase; PEMT, phosphatidylethanolamine N-methyltransferase; PSD, phosphatidylserine decarboxylase; PSS, phosphatidylserine synthase.
Paper: Delineating the role of alterations in lipid metabolism to the pathogenesis of inherited skeletal and cardiac muscle disorders. Harjot K. Saini-Chohan, et al. J Lipid Res. 2012 Jan;53(1):4-27. PMC3243479, F3
Pathway figure: Fatty acid Beta-oxidation, TG synthesis, and phospholipid biosynthesis pathways
